Automatic matches of the figure's words to Homo sapiens gene names (unchecked): NDE1, TPI1, GPD1

Caption: Glycerol biosynthesis and other major pathways contributing to cytosolic NAD+/NADH balance in S. cerevisiae. All genes with roles in either increasing or abolishing glycerol formation as well as accumulating l-G3P are included. (A) Glycolytic pathway linked to the formation of glycerol, ethanol, and acetate. (B) Redox factor utilization during glutamate formation from 2-oxoglutarate modified per data from Nissen et al. () to reduce cytosolic NADH generation and glycerol formation. (C) Glycerol overproduction in S. cerevisiae, per data from Geertman et al. (), with formate dehydrogenase (FDH1) overexpression and formate feeding to generate an additional cytosolic NADH source. Gene names: ADH1, alcohol dehydrogenase; ALD4/5/6, cytosolic and mitochondrial acetaldehyde dehydrogenases; GPD1/2, cytosolic l-G3P dehydrogenase; GPP1/2, l-glycerol 3-phosphatase; GUT2, mitochondrial FAD+-dependent G3P dehydrogenase; FDH1/2, formate dehydrogenase; NDE1/2, external mitochondrial NADH dehydrogenase; PDC1/2/5/6, PDC; TPI1, triosephosphate isomerase; GLT1, glutamate synthase (NADH); GLN1, glutamine synthetase; GDH1, glutamate dehydrogenase (NADP+); GDH2, glutamate dehydrogenase (NAD+); FPS1, glycerol facilitator (glycerol export). FBP, fructose-1,6-bisphosphate; GAP, glyceraldehyde phosphate; Pi, inorganic phosphate; NH4+, ammonium ions.
Paper: Progress in Metabolic Engineering of Saccharomyces cerevisiae. Elke Nevoigt. Microbiol Mol Biol Rev. 2008 Sep;72(3):379-412. PMC2546860, F2
Pathway figure: Glycerol biosynthesis and other major pathways contributing to cytosolic NAD+/NADH balance in S
